Organism: Homo sapiens

Receptors in cell-cell communication lists:
- FLT4 (Vascular endothelial growth factor receptor 3): listed by MetaLinksDB; metabolite binding; score 505

Ligand: Trovafloxacin